Reaction: H2O + Uridine monophosphate-cytidine <-> Cytidine + Uridine 3'-phosphate (SABIO-RK)

Balaenoptera physalus: pancreatic ribonuclease (EC 4.6.1.18). Source: A comparative study of several pancreatic ribonucleases: cleavage of dinucleoside phosphates and nucleoside cyclic phosphates (PMID 5724562).
  - H2O + Uridine monophosphate-cytidine => Cytidine + Uridine 3'-phosphate; tissue pancreas; rate law Michaelis-Menten; pH 7; Vmax 7.583 mol/s, concentration(Uridine monophosphate-cytidine) 0.0004 to 0.002 M, Km(Uridine monophosphate-cytidine) 0.00027 M
  - H2O + Uridine monophosphate-cytidine => Uridine 3'-phosphate + Cytidine; tissue pancreas; rate law Michaelis-Menten; pH 7; Km(Uridine monophosphate-cytidine) 0.00018 M, concentration(Uridine monophosphate-cytidine) 0.0004 to 0.002 M, Vmax 6.367 mol/s
Bos taurus: pancreatic ribonuclease (EC 4.6.1.18), RNASE1 (P61823). Source: A comparative study of several pancreatic ribonucleases: cleavage of dinucleoside phosphates and nucleoside cyclic phosphates (PMID 5724562).
  - Uridine monophosphate-cytidine + H2O => Uridine 3'-phosphate + Cytidine; tissue pancreas; rate law Michaelis-Menten; pH 7; Vmax 12.53 mol/s, Km(Uridine monophosphate-cytidine) 0.00022 M, concentration(Uridine monophosphate-cytidine) 0.0004 to 0.002 M
Equus caballus: pancreatic ribonuclease (EC 4.6.1.18), RNASE1 (P00674). Source: A comparative study of several pancreatic ribonucleases: cleavage of dinucleoside phosphates and nucleoside cyclic phosphates (PMID 5724562).
  - H2O + Uridine monophosphate-cytidine => Uridine 3'-phosphate + Cytidine; tissue pancreas; rate law Michaelis-Menten; pH 7; concentration(Uridine monophosphate-cytidine) 0.0004 to 0.002 M, Km(Uridine monophosphate-cytidine) 0.00024 M, Vmax 14.08 mol/s
  - H2O + Uridine monophosphate-cytidine => Cytidine + Uridine 3'-phosphate; tissue pancreas; rate law Michaelis-Menten; pH 7; concentration(Uridine monophosphate-cytidine) 0.0004 to 0.002 M, Km(Uridine monophosphate-cytidine) 0.00024 M, Vmax 10.42 mol/s
Sus scrofa: pancreatic ribonuclease (EC 4.6.1.18), RNASE1 (P00671). Source: A comparative study of several pancreatic ribonucleases: cleavage of dinucleoside phosphates and nucleoside cyclic phosphates (PMID 5724562).
  - H2O + Uridine monophosphate-cytidine => Cytidine + Uridine 3'-phosphate; tissue pancreas; rate law Michaelis-Menten; pH 7; Vmax 1.2 mol/s, concentration(Uridine monophosphate-cytidine) 0.0004 to 0.002 M, Km(Uridine monophosphate-cytidine) 0.00041 M